Paliperidone Palmitate
Oryctolagus cuniculus, Comparative Toxicogenomics Database, MeSH D000068882

Effects on cell and tissue processes:
- (2-isopropyl-5-methylcyclohexyl) diphenylphosphine oxide inhibits the reaction [Paliperidone Palmitate results in increased negative regulation of voltage-gated potassium channel activity involved in atrial cardiac muscle cell action potential repolarization], in Heart, Coronary Vessels, Myocytes, Smooth Muscle (PMID 37551856)
- Paliperidone Palmitate results in increased negative regulation of voltage-gated potassium channel activity involved in atrial cardiac muscle cell action potential repolarization, in Heart, Coronary Vessels, Myocytes, Smooth Muscle (PMID 37551856)
